Pathway figure: Proposed model of the involvement of Spry2 and Spry2 siRNA in TLR, IFNG receptor, and growth factor signaling pathways for suppression of M1 polarization and enhancement of M2 polarization in macrophages
Paper: Inhibition of Sprouty2 polarizes macrophages toward an M2 phenotype by stimulation with interferon γ and Porphyromonas gingivalis lipopolysaccharide. Ryo Atomura, et al. Immun Inflamm Dis. 2016 Mar;4(1):98-110. PMC4768065, Figure 7
Text mining of the figure suggests these Homo sapiens genes: TLR2, MYD88, SPRY2, ARG1, IFNG, EGF

Caption: Proposed model of the involvement of Spry2 and Spry2 siRNA in TLR, IFNγ receptor, and growth factor signaling pathways for suppression of M1 polarization and enhancement of M2 polarization in macrophages. Upon Pg LPS and IFNγ binding to their respective receptors and activating the respective signal pathways, Spry2 becomes activated and interacts with various components of the PI3K/AKT signaling pathway. Spry2 siRNA inhibits endogenous Spry2, thereby promoting growth factor‐induced Rac1 activation. Spry2 siRNA enhances the efferocytosis of apoptotic cells, leading to polarization into M2 macrophage activation. Pg LPS stimulation increases IκB degradation and NFκB p65 phosphorylation, and IFNγ stimulation promotes STAT1 phosphorylation. Stimulation with both IFNγ and LPS shifts macrophages toward the M1 phenotype by activating iNOS expression. PI3K and AKT activation by Spry2 siRNA interferes with IκB degradation and NFκB p65 phosphorylation, resulting in suppression of M1 polarization. Polarized M2 macrophages release various growth factors. See the Discussion for a more in‐depth explanation. MyD88, myeloid differentiation primary response 88. ISRE, interferon‐stimulated response element.
